Pathway figure: Endothelial Cell Dysfunction and Nonalcoholic Fatty Liver Disease (NAFLD): A Concise Review
Paper: Endothelial Cell Dysfunction and Nonalcoholic Fatty Liver Disease (NAFLD): A Concise Review. Narjes Nasiri-Ansari, et al. Cells. 2022 Aug;11(16):2511. PMC9407007, F2
Text mining of the figure suggests these Homo sapiens genes: CCL2, CXCL10, CXCL16, DLL4, CD4, CXCL12, CXCR4, IL6, IL1B

Caption: The LSECs’ anti-inflammatory and pro-inflammatory profiles during the progression of NAFLDAt the early stage of NAFLD, LSECs display an anti-inflammatory function characterized by a reduced expression of chemokines such as CCL2, CXCL10, and CXCL16 through MAPK signaling and an induced expression of IL-10 by Th1 cells through the activation of Notch signaling. The activation of Notch signaling manifests anti-inflammatory effects through the induction of eNOS/sGC levels.During the progression of NAFLD from simple steatosis to NASH and cirrhosis, LSECs exhibit a pro-inflammatory phenotype mediated mostly through the activation of the NF-kB pathway. NF-kB regulates the expression of adhesion molecules (VCAM-1, ICAM-1, E-selectin, and VAP-1) as well as the secretion of pro-inflammatory cytokines (TNF-α, IL-1, and IL-6). The secretion of inflammatory mediators is also regulated by TLRs and NO bioavailability. Elevated expression of adhesion molecules leads to induced leukocyte recruitment and their translocation into the hepatic parenchyma. On the other hand, increased expression of inflammatory mediators along with LSEC dysfunction stimulates the activation of KCs and leukocyte chemoattraction. The impaired LSEC autophagy observed during the progression of NAFLD also leads to the upregulation of adhesion molecule and chemokine expression, enhancing the inflammatory response. Reduced eNOS and increased iNOS contribute to the development of inflammation, the activation of KCs, and the recruitment of bone-marrow-derived macrophages. Abbreviations: ICAM-1: Intercellular adhesion molecule-1; IL-1: Interleukin 1; IL-6: Interleukin 6; LSECs: Liver sinusoidal endothelial cells; MCP1: Monocyte chemoattractant protein-1; NF-kB: Nuclear factor kappa B; NO: nitric oxide; TNFa: Tumor necrosis factor alpha; VAP-1: Vascular adhesion protein1; VCAM-1: Vascular cell adhesion molecule-1; BMMs: bone-marrow-derived macrophages; TLR: Toll-like receptor; CXCL12: C-X-C motif chemokine ligand 12; CXCR4: C-X-C chemokine receptor type 4; KC: Kupffer cells. This image was derived from the free medical site http://smart.servier.com/ (accessed on 1 July 2022) by Servier, licensed under a Creative Commons Attribution 3.0 Unported license.
